CAGL0H05577g regulon
Candida glabrata CBS138, YEASTRACT+

Systematic name: CAGL0H05577g
Targets: 3 genes: 0 with DNA binding evidence, 3 with expression evidence, 0 with both
Sign: positive means that the factor raises the gene's expression

lacZ - wt vs TF overexpression (indirect evidence; PMID 8509391). Strain CBS138. Condition: Copper-induced conditions. Genes positively regulated (3):
CAGL0L01831g, MT-II, MT-IIB
